BMS 708163
Canis lupus familiaris, Comparative Toxicogenomics Database, MeSH C554092

BMS 708163 results in decreased expression of protein modified form:
- APP (PMID 29529279)

BMS 708163 results in decreased expression of mRNA:
- HES1 (PMID 29529279)

Effects on cell and tissue processes:
- [BMS 708163 results in decreased Notch signaling pathway] which results in decreased lymphocyte differentiation, in Lymph Nodes, B-Lymphocytes, T-Lymphocytes (PMID 29529279)
- [BMS 708163 results in decreased Notch signaling pathway] which results in decreased lymphocyte differentiation, in Spleen, B-Lymphocytes, T-Lymphocytes (PMID 29529279)
